Organism: Homo sapiens

Regulation collected from pathway and interaction resources:
CDK1 (Cyclin-dependent kinase 1) activates (majority of sources) or inhibits [this gene product] [PhosphoSite, SIGNOR, iPTMnet; PMID 22405274]
PLK1 (Serine/threonine-protein kinase PLK1) inhibits [this gene product] [PhosphoSite, SIGNOR, iPTMnet; PMID 22405274]
FOXP3 (Forkhead box protein P3) regulates transcription of [this gene product] [HTRIdb; PMID 20554955]
Phosphorylation at Ser437 by PLK1 [PhosphoSite, SIGNOR; PMID 22405274]
Phosphorylation at Thr618 by CDK1 [PhosphoSite, SIGNOR; PMID 22405274]
Phosphorylation at Thr727 by CDK1 [PhosphoSite, SIGNOR; PMID 22405274]
Phosphorylation at Thr728 by CDK1 [PhosphoSite, SIGNOR; PMID 22405274]
Binding partners, no direction known: CEP55 [ELM, HINT, IntAct, LMPID, Lit-BM-17; PMID 20176808, 26392564, 32707033]

Intercellular roles and location: intracellular, receptor, transmembrane

Target: TEX14
Identifier: Q8IWB6
Protein name: Inactive serine/threonine-protein kinase TEX14